Kinetic measurements of one enzymatic reaction
Oleomonas sagaranensis: urea carboxylase (EC 6.3.4.6). Source: Enzymatic characterization of a prokaryotic urea carboxylase (PMID 15090492).
  - forward direction; rate law Michaelis-Menten; recombinant; pH 7.5, 25 °C; concentration(Hydrogencarbonate) 0.008 M, kcat/Km(Urea) 6160 M^-1 s^-1, kcat 44.2 ± 1 s^-1, concentration(Urea) 0 to 0.01 M, Km(Urea) 0.00717 ± 0.00041 M, concentration(ATP) 0.001 M, Vmax 0.0003533 ± 8.333e-06 mol s^-1 g^-1
  - forward direction; rate law Michaelis-Menten; recombinant; pH 7.5, 25 °C; Vmax 0.000345 ± 8.333e-06 mol s^-1 g^-1, concentration(ATP) 0 to 0.001 M, Km(ATP) 4.24e-05 ± 2.5e-06 M, concentration(Hydrogencarbonate) 0.008 M, concentration(Urea) 0.01 M

Reaction: ATP + Urea + Hydrogencarbonate <-> ADP + Phosphate + Urea-1-carboxylate (SABIO-RK)